Schematic diagram of the proposed reaction pathways for PFBS degradation in the absence and presence of C8TAB, C12TAB, and C16TAB
Perfluorobutanesulfonate
(PFBS) Treatment by Electrical
Discharge Plasma: Reaction Mechanisms and Degradation Pathways. Diana Aranzales, et al. ACS Omega. 2025 Aug 13;10(33). PMC12392040, F7

Schematic diagram of the proposed reaction pathways for PFBS degradation in the absence and presence of C8TAB, C12TAB, and C16TAB. [1] SO3 removal; [2] DHEH process (decarboxylation, hydroxylation, HF elimination, hydrolysis); [3] and [4] hydro-defluorination (C–F to C–H exchange); [5] hydroxy-defluorination (C–F to C–OH exchange); [6] defluorination; [7] hydroxylation; [8] oxidation; [9] hydration; [10] hydroxylation; [11] double bond formation; and [12] hydro-defluorination
